MNXR156082: Enoyl-CoA hydratase (8:2(2E,7Z))

Reaction: 3-hydroxy-(7Z)-octenoyl-CoA (MNXM1091811) = (2E,7Z)-octadienoyl-CoA (MNXM1093462) + H2O (WATER)
Not balanced or not checked.

The same reaction in each source database:
- BiGG ECH82_2E7Z_m (Enoyl-CoA hydratase (8:2(2E,7Z))): 3-hydroxy-(7Z)-octenoyl-CoA = H2O H2O + (2E,7Z)-octadienoyl-CoA
